pyrimidine deoxyribonucleotide phosphorylation

4 reactions in ModelSEED biochemistry, ordered through shared intermediates.

1. ATP:dCMP phosphotransferase (rxn01219): ATP + dCMP <=> ADP + dCDP. EC 2.7.4.14, 2.7.4.25; dG'0 -0.2 +/- 0.0 kcal/mol (openTECR)
2. ATP:dCDP phosphotransferase (rxn01673): ATP + dCDP <=> ADP + dCTP. EC 2.7.4.6; dG'0 -0.3 +/- 1.5 kcal/mol (dGPredictor)
3. ATP:dTMP phosphotransferase (rxn01513): ATP + dTMP <=> ADP + dTDP. EC 2.7.4.12, 2.7.4.13, 2.7.4.9; dG'0 -0.2 +/- 0.0 kcal/mol (openTECR)
4. ATP:dTDP phosphotransferase (rxn01512): ATP + dTDP <=> ADP + TTP. EC 2.7.4.6; dG'0 -0.3 +/- 1.5 kcal/mol (dGPredictor)

Classes: Pyrimidine Nucleotide Salvage; Pyrimidine Nucleotide Biosynthesis; Nucleoside and Nucleotide Biosynthesis; Metabolic Clusters

Contained in: superpathway of pyrimidine deoxyribonucleoside salvage